bryostatin 2
Homo sapiens, Comparative Toxicogenomics Database, MeSH C054557

Bryostatin 2 results in increased expression of protein:
- F3 (PMID 25569083)
